EC 1.1.1.273: vellosimine dehydrogenase

Reaction catalysed:
- 10-deoxysarpagine + NADP(+) = vellosimine + NADPH + H(+)
Comments:
- Also acts on related alkaloids with an endo-aldehyde group such as vellosimine (same stereochemistry at C-16) but only slight activity with exo-aldehydes (epimeric at C-16).
- Detected in many cell suspension cultures of plants from the family Apocynaceae.
Class: Oxidoreductases (EC 1.-.-.-) > Acting on the CH-OH group of donors (EC 1.1.-.-) > With NAD(+) or NADP(+) as acceptor (EC 1.1.1.-)
Rhea reactions: 10-deoxysarpagine + NADP(+) = vellosimine + NADPH + H(+) (RHEA:20029)
